EC 3.2.1.149: beta-primeverosidase (BRENDA)
Reaction: a 6-O-(beta-D-xylopyranosyl)-beta-D-glucopyranoside + H2O = 6-O-(beta-D-xylopyranosyl)-beta-D-glucopyranose + an alcohol
Class: Hydrolases > Glycosylases > Glycosidases, i.e. enzymes that hydrolyse O- and S-glycosyl compounds
Synonyms: 4-methylumbelliferyl-beta-D-glucopyranoside:beta-glucosidase, arbutinase, ary beta-glucosidase, beta-D-glucosidase, beta-D-glucoside glucohydrolase, beta-glucosidase, beta-glucoside hydrolase, beta-primeverosidase, p-nitrophenyl beta-glucosidase, primeverosidase, vicianase
KEGG pathways: Starch and sucrose metabolism
MetaCyc pathways: cellulose degradation II (fungi); cyclobis-(1rarr6)-alpha-nigerosyl degradation; phenylethanol glycoconjugate biosynthesis; tea aroma glycosidic precursor bioactivation
BRENDA pathways: cellulose degradation

Ijima, Y.; Ogawa, K.; Watanabe, N.; Usui, T.; Ohnishi-Kameyama, M.; Nagata, T.; Sakata, K. Characterization of beta-primeverosidase, being concerned with alcoholic aroma formation in tea leaves to be processed into black tea, and preliminary observations on its substrate specificity (1998), J. Agric. Food Chem., 46, 1712-1718.
Organisms: Camellia sinensis
Protein: var. sinensis cv. Yabukita; var. sinensis cv. Shuixian; var. assamica
Natural substrates and products: (R)-linalyl beta-vicianoside + H2O -> linalol + 6-O-alpha-L-arabinopyranosyl-beta-D-glucopyranoside; eugenyl beta-primeveroside + H2O -> eugenol + primeverose (i.e. eugenyl 6-O-beta-D-xylopyranosyl-beta-D-glucopyranose); geranyl 6-O-alpha-L-arabinofuranosyl-beta-D-glucopyranoside + H2O -> geraniol + 6-O-alpha-L-arabinofuranosyl-beta-D-glucopyranoside
Substrates and products: 4-nitrophenyl beta-primeveroside + H2O -> 4-nitrophenol + primeverose (i.e. 4-nitrophenyl-6-O-beta-D-xylopyranosyl-beta-D-glucopyranose); benzyl 6-O-alpha-L-arabinofuranosyl-beta-D-glucopyranoside + H2O -> benzyl alcohol + 6-O-alpha-L-arabinofuranosyl-beta-D-glucopyranoside; benzyl 6-O-beta-D-apiofuranosyl-beta-D-glucopyranoside + H2O -> benzyl alcohol + beta-D-apiofuranosyl-(1->6)-D-glucose
Specific activity: 0.9-0.99 µmol/min/mg
Source tissue: leaf (fresh, non-fermented)
Molecular weight: 60170 Da (var. sinensis cv. Shuixian, MALDI-TOF-MS); 60310 Da (var. assamica, MALDI-TOFMS); 60480 Da (var. sinensis cv. Yabukita, MALDI-TOF-MS); 61000 Da (SDS-PAGE)
pH optimum: 4
Temperature optimum: 45 °C
Purification: var. assamica

Ogawa, K.; Ijima, Y.; Guo, W.; Watanabe, N.; Usui, T.; Dong, S.; Tong, Q.; Sakata, K. Purification of a beta-primeverosidase concerned with alcoholic aroma formation in tea leaves (Cv. Shuixian) to be processed to oolong tea. (1997), J. Agric. Food Chem., 45, 877-882.
Organisms: Camellia sinensis
Protein: var. sinensis cv. Shuixian
Specific activity: 0.9-0.99 µmol/min/mg
Source tissue: leaf (fresh, non-fermented)
pH optimum: 4
pH range: 3-6 (less than 50% of maximal activity above and below)
Temperature optimum: 45 °C
Temperature range: 30-60 °C (less than 50% of maximal activity above and below)
pH stability: 4-9
Thermal stability: 55 °C (1 h, 50% loss of activity)
Purification: var. sinensis cv. Shuixian

Guo, W.; Ogawa, K.; Yamauchi, K.; Watanabe, N.; Usui, T.; Luo, S.; Sakata, K. Studies on the aroma formation mechanism in oolong tea. Part V. isolation and characterization of a beta-primeverosidase concerned with alcoholic aroma formation in tea leaves (1996), Biosci. Biotechnol. Biochem., 60, 1810-1814.
Organisms: Camellia sinensis
Protein: var. sinensis cv. Yabukita
Natural substrates and products: 2-phenylethyl 6-O-(beta-D-xylopyranosyl)-beta-D-glucopyranoside + H2O -> 2-phenylethanol + 6-O-(beta-D-xylopyranosyl)-beta-D-glucopyranose (i.e. 2-phenylethyl beta-D-primeveroside); benzyl 6-O-(beta-D-xylopyranosyl)-beta-D-glucopyranoside + H2O -> benzyl alcohol + 6-O-(beta-D-xylopyranosyl)-beta-D-glucopyranose (i.e. 2-benzyl beta-D-primeveroside); geranyl 6-O-(beta-D-xylopyranosyl)-beta-D-glucopyranoside + H2O -> geraniol + 6-O-(beta-D-xylopyranosyl)-beta-D-glucopyranose (i.e. geranyl beta-D-primeveroside); linalyl 6-O-(beta-D-xylopyranosyl)-beta-D-glucopyranoside + H2O -> linalol + 6-O-(beta-D-xylopyranosyl)-beta-D-glucopyranose
Substrates and products: linalyl 6-O-(beta-D-xylopyranosyl)-beta-D-glucopyranoside + H2O -> linalool + 6-O-(beta-D-xylopyranosyl)-beta-D-glucopyranose
Specific activity: 0.04 µmol/min/mg (glucosidase I); 0.15 µmol/min/mg (glucosidase II); 0.27 µmol/min/mg (glucosidase IIa); 0.44 µmol/min/mg (glucosidase IIb); 1.61 µmol/min/mg (glucosidase III)
Source tissue: leaf
pH optimum: 5 (var. sinensis cv. Yabukita)
Temperature optimum: 50 °C (var. sinensis cv. Yabukita)
pH stability: 3-8
Thermal stability: 45 °C (stable below)

Ma, S.J.; Mizutani, M.; Hiratake, J.; Hayashi, K.; Yagi, K.; Watanabe, N.; Sakata, K. Substrate specificity of beta-primeverosidase, a key enzyme in aroma formation during oolong tea and black tea manufacturing (2001), Biosci. Biotechnol. Biochem., 65, 2719-2729.
Organisms: Camellia sinensis
Protein: var. sinensis cv. Yabukita
Natural substrates and products: 2-phenylethyl 6-O-(beta-D-xylopyranosyl)-beta-D-glucopyranoside + H2O -> 2-phenylethanol + 6-O-(beta-D-xylopyranosyl)-beta-D-glucopyranose (i.e. 2-phenylethyl beta-D-primeveroside); 2-phenylethyl 6-O-beta-D-xylopyranosyl-beta-D-glucopyranoside + H2O -> 2-phenylethanol + 6-O-beta-D-xylopyranosyl-beta-D-glucopyranose (trivial name beta-primeveroside); 2-phenylethyl beta-vicianoside + H2O -> 2-phenylethanol + 6-O-alpha-L-arabinopyranosyl-beta-D-glucopyranoside
Substrates and products: 2-phenylethyl beta-acuminoside + H2O -> 2-phenylethanol + 6-O-beta-D-apiofuranosyl-beta-D-glucopyranoside (i.e. 2-phenylethyl 6-O-beta-D-apiofuranosyl-beta-D-glucopyranoside); 2-phenylethyl beta-D-glucopyranoside + H2O -> 2-phenylethanol + D-glucopyranose; 2-phenylethyl-6-O-alpha-D-arabinosyl-beta-D-glucopyranoside + H2O -> 2-phenylethanol + 6-O-alpha-D-arabinosyl-beta-D-glucopyranoside (trivial name beta-vicianoside, 3% of activity with 2-phenyl-beta-primeveroside); 2-phenylethyl-6-O-beta-D-apiofuranosyl-beta-D-glucopyranoside + H2O -> 2-phenylethanol + 6-O-beta-D-apiofuranosyl-beta-D-glucopyranoside (trivial name beta-vicianoside, 0.8% of activity with 2-phenyl-beta-primeveroside); 2-phenylethyl-6-O-beta-D-glucopyranosyl-beta-D-glucopyranoside + H2O -> 2-phenylethanol + 6-O-beta-D-glucopyranosyl-beta-D-glucopyranoside (trivial name beta-vicianoside, 0.25% of activity with 2-phenyl-beta-primeveroside); 4-nitrophenyl beta-D-glucopyranoside + H2O -> 4-nitrophenol + D-glucopyranose; p-nitrophenyl 6-O-beta-D-xylopyranosyl-beta-D-glucopyranoside + H2O -> p-nitrophenol + 6-O-beta-D-xylopyranosyl-beta-D-glucopyranose (trivial name beta-primeveroside); p-nitrophenyl-beta-D-glucopyranoside + H2O -> p-nitrophenol + beta-D-glucose
KM: 2 mM for 2-phenylethyl beta-vicianoside; 2 mM for 2-phenylethyl 6-O-beta-D-xylopyranosyl-beta-D-glucopyranoside (37°C, pH 6.0); 14.9 mM for 2-phenylethyl beta-vicianoside; 14.9 mM for 2-phenylethyl-6-O-alpha-D-arabinosyl-beta-D-glucopyranoside (37°C, pH 6.0)
kcat: 5.85 s-1 for 2-phenylethyl beta-vicianoside; 5.85 s-1 for 2-phenylethyl-6-O-alpha-D-arabinosyl-beta-D-glucopyranoside (37°C, pH 6.0); 43.7 s-1 for 2-phenylethyl beta-vicianoside; 43.7 s-1 for 2-phenylethyl 6-O-beta-D-xylopyranosyl-beta-D-glucopyranoside (37°C, pH 6.0)
Source tissue: leaf
Names used: beta-primeverosidase

Yamamoto, S.; Okada, M.; Usui, T.; Sakata, K. Isolation and characterization of a beta-primeverosidase-like endo-manner beta-glycosidase from Aspergillus fumigatus AP-20 (2002), Biosci. Biotechnol. Biochem., 66, 801-807.
Organisms: Aspergillus fumigatus, Aspergillus fumigatus AP-20
Protein: AP-20 [Aspergillus fumigatus, Aspergillus fumigatus AP-20]
Substrates and products: cellobiose + H2O -> 2 D-glucose (37°C, 0.6% hydrolysis) [Aspergillus fumigatus, Aspergillus fumigatus AP-20]; eugenyl beta-primeveroside + H2O -> eugenol + primeverose (37°C, 1.8% hydrolysis) [Aspergillus fumigatus, Aspergillus fumigatus AP-20]; gentiobiose + H2O -> D-glucose (37°C, 5.1% hydrolysis) [Aspergillus fumigatus, Aspergillus fumigatus AP-20]; laminaribiose + H2O -> D-glucose (37°C, 1.6% hydrolysis) [Aspergillus fumigatus, Aspergillus fumigatus AP-20]; p-nitrophenyl 6-O-beta-D-xylopyranosyl-beta-D-glucopyranoside + H2O -> primeverose + p-nitrophenol (37°C, 100% hydrolysis) [Aspergillus fumigatus, Aspergillus fumigatus AP-20]; p-nitrophenyl beta-gentiobioside + H2O -> p-nitrophenol + gentiobiose (37°C, 41% hydrolysis) [Aspergillus fumigatus]; primeverose + H2O -> D-xylose + D-glucose (37°C, 0.2% hydrolysis) [Aspergillus fumigatus]; sophorose + H2O -> 2 D-glucose (37°C, 0.5% hydrolysis) [Aspergillus fumigatus]
KM: 2.9 mM for p-nitrophenyl 6-O-beta-D-xylopyranosyl-beta-D-glucopyranoside (37°C) [Aspergillus fumigatus]; 6.3 mM for p-nitrophenyl beta-gentiobioside (37°C) [Aspergillus fumigatus]; 6.3 mM for eugenyl beta-primeveroside (37°C) [Aspergillus fumigatus]
Specific activity: 4.4 µmol/min/mg (purified enzyme) [Aspergillus fumigatus]
Subunits: x * 47000, SDS-PAGE [Aspergillus fumigatus]
Molecular weight: 47000 Da (x * 47000, SDS-PAGE) [Aspergillus fumigatus]
pH optimum: 2.5-3 [Aspergillus fumigatus]
pH range: 7-8 [Aspergillus fumigatus]
Temperature optimum: 55 °C [Aspergillus fumigatus]
Temperature range: 50-60 °C (more than 90% of optimum activity) [Aspergillus fumigatus]
pI: 6 (isoelectric focusing) [Aspergillus fumigatus]
Names used: beta-primeverosidase [Aspergillus fumigatus]

Tsuruhami, K.; Mori, S.; Amarume, S.; Saruwatari, S.; Murata, T.; Hirakake, J.; Sakata, K.; Usui, T. Isolation and Characterization of a beta-primeverosidase-like enzyme from Penicillium multicolor (2006), Biosci. Biotechnol. Biochem., 70, 691-698.
Organisms: Penicillium multicolor, Penicillium multicolor IAM7153
Protein: IAM7153 [Penicillium multicolor, Penicillium multicolor IAM7153]
Substrates and products: (Z)-3-hexenyl beta-primeveroside + H2O -> (Z)-3-hexenol + primeverose (pH 5.5, 40°C, 0.1% hydrolysis) [Penicillium multicolor, Penicillium multicolor IAM7153]; 2-phenylethyl beta-primeveroside + H2O -> 2-phenylethanol + primeverose (pH 5.5, 40°C, 0.1% hydrolysis) [Penicillium multicolor, Penicillium multicolor IAM7153]; 4-nitrophenyl beta-glucopyranoside + H2O -> 4-nitrophenol + D-glucopyranose (pH 5.5, 40°C, 15% hydrolysis) [Penicillium multicolor]; benzyl beta-primeveroside + H2O -> phenylmethanol + primeverose (pH 5.5, 40°C, 0.1% hydrolysis) [Penicillium multicolor, Penicillium multicolor IAM7153]; eugenyl beta-primeveroside + H2O -> eugenol + primeverose (pH 5.5, 40°C, 2.5% hydrolysis) [Penicillium multicolor, Penicillium multicolor IAM7153]; furcatin + H2O -> 4-allyl-phenol + ? (pH 5.5, 40°C, 1.0% hydrolysis) [Penicillium multicolor, Penicillium multicolor IAM7153]; geranyl beta-primeveroside + H2O -> geraniol + primeverose (pH 5.5, 40°C, 0.1% hydrolysis) [Penicillium multicolor]; p-nitrophenyl beta-gentiobioside + H2O -> p-nitrophenol + D-gentiobiose (pH 5.5, 40°C, 2.5% hydrolysis) [Penicillium multicolor]; p-nitrophenyl beta-primeveroside + H2O -> primeverose + p-nitrophenol (pH 5.5, 40°C, 100% hydrolysis) [Penicillium multicolor]
KM: 2.8 mM for eugenyl beta-primeveroside (pH 5.5, 40°C) [Penicillium multicolor]; 12 mM for p-nitrophenyl beta-primeveroside (pH 5.5, 40°C) [Penicillium multicolor]; 21 mM for p-nitrophenyl beta-gentiobioside (pH 5.5, 40°C) [Penicillium multicolor]; 47 mM for p-nitrophenyl beta-D-glucopyranoside (pH 5.5, 40°C) [Penicillium multicolor]
Specific activity: 1.5 µmol/min/mg (purified enzyme) [Penicillium multicolor]
Subunits: monomer (1 * 50000, gel filtration, SDS-PAGE) [Penicillium multicolor]
Molecular weight: 50000 Da (monomer, SDS-PAGE, gel filtration) [Penicillium multicolor]
pH optimum: 4.5-5.5 [Penicillium multicolor]
Temperature optimum: 55 °C [Penicillium multicolor]
Temperature range: 50-60 °C (near optimum activities observed) [Penicillium multicolor]
Names used: beta-primeverosidase [Penicillium multicolor]

Sakata, K.; Mizutani, M.; Ma, S.J.; Hiratake, J. Diglycoside-specific glycosidases (2003), Methods Enzymol., 363, 444-459.
Organisms: Camellia sinensis
Protein: Q7X9A9 (Q7X9A9: var assamica; Q7X9A9: var sinensis cv Shuixian; Q7X9A9: var sinensis cv Yabukita)
Substrates and products: 2-phenylethyl 6-O-alpha-L-arabinofuranosyl-beta-D-glucopyranoside + H2O -> 2-phenylethyl 6-O-alpha-L-arabinofuranosyl-beta-D-glucopyranose + 2-phenylethanol (pH 6.0, 37°C, 0.05% activity); 2-phenylethyl 6-O-beta-D-apiofuranosyl-beta-D-glucopyranoside + H2O -> beta-D-apiofuranosyl-(1-6)-beta-D-glucopyranose + 2-phenylethanol (pH 6.0, 37°C, 0.60% activity); 2-phenylethyl beta-gentiobioside + H2O -> gentiobiose + 2-phenylethanol (pH 6.0, 37°C, 0.34% activity); 2-phenylethyl beta-primeveroside + H2O -> primeverose + 2-phenylethanol (pH 6.0, 37°C); 2-phenylethyl beta-primeveroside + H2O -> primeverose + 2-phenylethanol (pH 6.0, 37°C, 100% activity); 2-phenylethyl beta-vicianoside + H2O -> vicianose + 2-phenylethanol (pH 6.0, 37°C, 2.97% activity); p-nitrophenol beta-D-glucopyranoside + H2O -> D-glucose + p-nitrophenol (pH 6.0, 37°C, 0.23% activity); p-nitrophenyl beta-primeveroside + H2O -> primeverose + p-nitrophenol (pH 6.0, 37°C); p-nitrophenyl beta-primeveroside + H2O -> primeverose + p-nitrophenol (pH 6.0, 37°C, 54.4% activity)
KM: 2 mM for 2-phenylethyl beta-primeveroside (pH 6.0, 37°C); 14.9 mM for 2-phenylethyl beta-vicianoside (pH 6.0, 37°C)
kcat: 5.83 s-1 for 2-phenylethyl beta-vicianoside (pH 6.0, 37°C); 43.8 s-1 for 2-phenylethyl beta-primeveroside (pH 6.0, 37°C)
Specific activity: 0.9 µmol/min/mg (measured with p-nitrophenol beta-primeveroside in 20 mM citrate buffer (pH 6.0) at 37°C); 0.98 µmol/min/mg (measured with p-nitrophenol beta-primeveroside in 20 mM citrate buffer (pH 6.0) at 37°C); 0.99 µmol/min/mg (measured with p-nitrophenol beta-primeveroside in 20 mM citrate buffer (pH 6.0) at 37°C); 1.7 µmol/min/mg (purified enzyme)
Subunits: monomer (1 * 61000, SDS-PAGE, TOFMS analysis)
Molecular weight: 60170 Da (TOFMS analysis); 60310 Da (TOFMS analysis); 60480 Da (TOFMS analysis); 61000 Da (1 * 61000, SDS-PAGE, TOFMS analysis)
pH optimum: 4
Temperature optimum: 45 °C
pI: 9.4; 9.5
pH stability: 3-5; 4-5
Thermal stability: 40 °C (estimated from the residual activities after incubation in 20 mM citrate buffer (pH 6.0) at various temperatures (30-70°C)); 45 °C (estimated from the residual activities after incubation in 20 mM citrate buffer (pH 6.0) at various temperatures (30-70°C))
Cloning: expression in Escherichia coli
Names used: beta-primeverosidase

Mizutani, M.; Nakanishi, H.; Ema, J.; Ma, S.J.; Noguchi, E.; Inohara-Ochiai, M.; Fukuchi-Mizutani, M.; Nakao, M.; Sakata, K. Cloning of beta-primeverosidase from tea leaves, a key enzyme in tea aroma formation (2002), Plant Physiol., 130, 2164-2176.
Organisms: Camellia sinensis
Protein: Q7X9A9 (var sinensis cv Yabukita)
Substrates and products: 2-phenylethyl beta-primeveroside + H2O -> primeverose + 2-phenylethanol (pH 6.0, 37°C, 100% activity); no activity with p-nitrophenol beta-D-xyloside and 2-phenylethyl beta-D-glucoside; p-nitrophenyl beta-D-glucoside + H2O -> p-nitrophenol + D-glucose (pH 6.0, 37°C, 0.5% activity (purified from tea), 0.3% activity (recombinant enzyme)); p-nitrophenyl beta-primeveroside + H2O -> primeverose + p-nitrophenol (pH 6.0, 37°C, 48% activity (purified from tea), 62% activity (recombinant enzyme))
Specific activity: 1.7 µmol/min/mg (purified enzyme)
Source tissue: leaf; stem
Subunits: x * 61000, SDS-PAGE
Molecular weight: 61000 Da (x * 61000, SDS-PAGE)
Cloning: expression in Escherichia coli
Application: nutrition (beta-primeverosidase is a key enzyme in tea aroma formation)
Names used: beta-primeverosidase

Saino, H.; Mizutani, M.; Hiratake, J.; Sakata, K. Expression and biochemical characterization of beta-primeverosidase and application of beta-primeverosylamidine to affinity purification (2008), Biosci. Biotechnol. Biochem., 72, 376-383.
Organisms: Camellia sinensis
Protein: Q7X9A9
Substrates and products: 6-O-alpha-L-arabinopyranosyl-beta-D-glucopyranoside + H2O -> alpha-L-arabinopyranose + beta-D-glucopyranose (hydrolyzed with lower activity); 6-O-beta-D-apiofuranosyl-beta-D-glucopyranoside + H2O -> beta-D-apiofuranose + beta-D-glucopyranose (hydrolyzed with lower activity); 6-O-beta-D-xylopyranosyl-beta-D-glucopyranoside + H2O -> beta-D-xylopyranose + beta-D-glucopyranose (hydrolyzed with highest activity); 6-O-beta-L-arabinopyranosyl-beta-D-glucopyranoside + H2O -> beta-D-arabinopyranose + beta-D-glucopyranose (hydrolyzed with lower activity)
Inhibitors (-): not inhibited by beta-glucosylamidine; N-(2-phenylethanimidoyl)-6-O-beta-D-xylopyranosyl-beta-D-glucopyranosylamine (strongly inhibits); N-[4-[(1-benzyl-2,5-dioxopyrrolidin-3-yl)sulfanyl]butanimidoyl]-6-O-beta-D-xylopyranosyl-beta-D-glucopyranosylamine (potent inhibitor)
Ki: 0.026 mM for N-[4-[(1-benzyl-2,5-dioxopyrrolidin-3-yl)sulfanyl]butanimidoyl]-6-O-beta-D-xylopyranosyl-beta-D-glucopyranosylamine; 0.14 mM for N-(2-phenylethanimidoyl)-6-O-beta-D-xylopyranosyl-beta-D-glucopyranosylamine
Specific activity: 0.9 µmol/min/mg (crude enzyme); 26.8 µmol/min/mg (30fold purified enzyme)
Subunits: 1 * 60000, SDS-PAGE
Molecular weight: 60000 Da (1 * 60000, SDS-PAGE)
Cloning: full-length cDNA, including a putative N-terminal secretion signal sequence, cloned into the baculovirus expression plasmid, expressed in Sf9 cells or High-five cells
Purification: by gel filtration and affinity chromatography using a primeverosylamidine column, 30fold purified

Han, W.; Li, Z.; Zheng, Q.; Sun, C. Toward a blueprint for beta -primeverosidase from tea leaves structure/function properties: Homology modeling study (2006), J. Theor. Comput. Chem., 5, 433-446.
Organisms: Camellia sinensis
Substrates and products: a beta-primeveroside + H2O -> ? + primeverose (the enzyme shows broad substrate specificity with respect to the disaccharide glycon moiety (subsite-2), Thr271 and Thr415 play important roles in subsite-2 of the enzyme); does not act on 2-phenylethyl beta-D-glucopyranoside
Source tissue: leaf

Zhou, Y.; Dong, F.; Kunimasa, A.; Zhang, Y.; Cheng, S.; Lu, J.; Zhang, L.; Murata, A.; Mayer, F.; Fleischmann, P.; Watanabe, N.; Yang, Z. Occurrence of glycosidically conjugated 1-phenylethanol and its hydrolase beta-primeverosidase in tea (Camellia sinensis) flowers (2014), J. Agric. Food Chem., 62, 8042-8050.
Organisms: Camellia sinensis
Protein: Q7X9A9 (var. Jinxuan)
Substrates and products: (R)-1-phenylethyl beta-D-glucopyranoside + H2O -> (R)-1-phenylethanol + beta-D-glucopyranose (LC-MS analysis and quantitative GC-MS analysis of substrate and product); (R)-1-phenylethyl beta-primeveroside + H2O -> (R)-1-phenylethanol + beta-primeverose (LC-MS analysis and quantitative GC-MS analysis of substrate and product); (S)-1-phenylethyl beta-D-glucopyranoside + H2O -> (S)-1-phenylethanol + beta-D-glucopyranose (LC-MS analysis and quantitative GC-MS analysis of substrate and product); (S)-1-phenylethyl beta-primeveroside + H2O -> (S)-1-phenylethanol + beta-primeverose (LC-MS analysis and quantitative GC-MS analysis of substrate and product)
Localisation: cell wall (and in the cavity area among cells)
Source tissue: anther (low expression level); flower
pH optimum: 5 (assay at)
Temperature optimum: 37 °C (assay at)
Cloning: cloned from tea flowers, recombinant inducible expression of His-tagged enzyme in Escherichia coli
Purification: recombinant His-tagged enzyme from Escherichia coli by nickel affinity chromatography and desalting gel filtration

Saino, H.; Shimizu, T.; Hiratake, J.; Nakatsu, T.; Kato, H.; Sakata, K.; Mizutani, M. Crystal structures of beta-primeverosidase in complex with disaccharide amidine inhibitors (2014), J. Biol. Chem., 289, 16826-16834.
Organisms: Camellia sinensis
Protein: Q7X9A9
Natural substrates and products: a 6-O-(beta-D-xylopyranosyl)-beta-D-glucopyranoside + H2O -> 6-O-(beta-D-xylopyranosyl)-beta-D-glucopyranose + an alcohol
Substrates and products: 2-phenylethyl beta-D-glucopyranoside + H2O -> 2-phenylethanol + beta-D-glucopyranose (low activity); 2-phenylethyl beta-primeveroside + H2O -> 2-phenylethanol + beta-primeverose; a 6-O-(beta-D-xylopyranosyl)-beta-D-glucopyranoside + H2O -> 6-O-(beta-D-xylopyranosyl)-beta-D-glucopyranose + an alcohol (the enzyme hydrolyzes beta-primeveroside at the beta-glycosidic bond of primeverose to aglycone, and releases aromatic alcoholic volatiles of aglycones); the enzyme only accepts primeverose as the glycone substrate, but broadly accepts various aglycones, including 2-phenylethanol, benzyl alcohol, linalool, and geraniol. Compared with aglycone-specific beta-glucosidases of the glycoside hydrolase family 1, beta-primeverosidase lacks the Trp crucial for aglycone recognition, and the resultant large cavity accepts aglycone and 6-O-beta-D-xylopyranosyl together. The enzyme barely hydrolyzes other beta-glycosides, in which the beta-1,6-Xyl group is absent or substituted by other sugars, such as monosaccharide glycosides (beta-D-glucopyranoside and beta-D-xylopyranoside, etc.) or other disaccharide glycosides, beta-vicianosides (6-O-alpha-L-arabinopyranosyl-beta-D-glucopyranoside), beta-gentiobiosides (6-O-beta-D-glucopyranosyl-beta-D-glucopyranoside), and beta-acuminosides (6-O-beta-D-apiofuranosyl-beta-D-glucopyranoside)
Inhibitors (-): 2-phenyl-N-(6-O-beta-D-xylopyranosyl-beta-D-glucopyranosyl)ethylamidine (enzyme binding structure, overview); 4-(N-benzylsuccinimide-3-sulfanyl)-N-(6-O-beta-D-xylopyranosyl-beta-D-glucopyranosyl)butylamidine (enzyme binding structure, overview)
Ki: 0.026 mM for 4-(N-benzylsuccinimide-3-sulfanyl)-N-(6-O-beta-D-xylopyranosyl-beta-D-glucopyranosyl)butylamidine (recombinant His-tagged enzyme, pH and temperature not specified in the publication)
Function: three-dimensional structures of the enzyme in apo and complex forms with N-beta-primeverosylamidines, overview. Three subsites in the active site: subsite -2 specific for 6-O-beta-D-xylopyranosyl, subsite -1 well conserved among beta-glucosidases and specific for beta-D-glucopyranosyl, and wide subsite +1 for hydrophobic aglycone. Glu470, Ser473, and Gln477 act as the specific hydrogen bond donors for 6-O-beta-D-xylopyranosyl in subsite +2. On the other hand, subsite +1 is a large hydrophobic cavity that accommodates various aromatic aglycones. Tight binding of the disaccharide in the deep active site, overview; physiological function (beta-primeverosidase is a disaccharide-specific beta-glycosidase in tea leaves. This enzyme is involved in aroma formation during the manufacturing process of oolong tea and black tea. The enzyme hydrolyzes beta-primeveroside at the beta-glycosidic bond of primeverose to aglycone, and releases aromatic alcoholic volatiles of aglycones)
Source tissue: leaf
Post-translational modification: glycoprotein (deglycosylation by alpha-mannosidase)
Crystal structure: purified recombinant alpha-mannosidase-treated enzyme, in complex with disaccharide amidine inhibitors, sitting drop vapor diffusion method, mixing of 0.0015 ml of 10 mg/ml protein in 10mM sodium acetate, with 0.0015 ml of reservoir solution containing 0.01% Triton X-100, 21% PEG 4000, 0.3 M ammonium acetate, and 0.1 M sodium citrate, pH 5.5, 20°C, X-ray diffraction structure determination and analysis at 1.8-1.9 A resolution, molecular replacement
Cloning: sequence comparison, the enzyme including the N-terminal signal sequence is cloned and expressed in a baculovirus-insect cell system
Purification: recombinant enzyme from insect cells by cation exchange chromatography and ConA affinity chromatography with N-beta-primeverosylamidine adsorbent

Zhou, Y.; Zeng, L.; Gui, J.; Liao, Y.; Li, J.; Tang, J.; Meng, Q.; Dong, F.; Yang, Z. Functional characterizations of beta-glucosidases involved in aroma compound formation in tea (Camellia sinensis) (2017), Food Res. Int., 96, 206-214 .
Organisms: Camellia sinensis
Protein: Q7X9A9
Function: evolution (phylogenetic analysis and tree, the enzyme belongs to the glycosyl hydrolase family 1, GH1. All GH1 family beta-Glus in Camellia sinensis contain the same PfamB domain (PB027112) in the N-terminus, followed by a PfamA domain (PF00232, glyco_hydro_1)); physiological function (many tea aroma compounds are present as glycosidically conjugated forms in tea leaves, and can be hydrolyzed by beta-glucosidase (beta-Glu) and beta-primeverosidase. beta-Primeverosidase hydrolyzes beta-primeverosidically bound volatiles to free volatiles. In tea leaves, beta-primeverosidase and beta-Glus are the main enzymes involved in the transformation of glycosidically bound volatiles (GBVs) into free volatiles. Disruption of the tea leaf cells is essential for the interaction of substrates (GBVs occur in vacuoles) and enzymes (beta-primeverosidase localized in cell walls))
Localisation: cell wall; the enzyme is part of the secretory pathway
Source tissue: flower; leaf (tea leaves only contain one beta-primeverosidase gene)
Cloning: phylogenetic analysis and tree

Gui, J.; Fu, X.; Zhou, Y.; Katsuno, T.; Mei, X.; Deng, R.; Xu, X.; Zhang, L.; Dong, F.; Watanabe, N.; Yang, Z. Does enzymatic hydrolysis of glycosidically bound volatile compounds really contribute to the formation of volatile compounds during the oolong tea manufacturing process? (2015), J. Agric. Food Chem., 63, 6905-6914 .
Organisms: Camellia sinensis
Protein: Q7X9A9 (var. Jinxuan, plucked at the Tea Experiment Station in the South China Agricultural University (Guangzhou, China) in October, 2014)
Substrates and products: 4-nitrophenyl-beta-primeveroside + H2O -> 4-nitrophenol + beta-primeverose; p-nitrophenyl-beta-D-glucopyranoside + H2O -> 4-nitrophenol + beta-D-glucose
Function: identification of potent odorants in oolong tea, overview; physiological function (aroma of oolong tea does not result from hydrolysis of glycosidically bound volatiles (GBVs) by beta-primeverosidase. beta-Primeverosidase is located in the leaf cell wall. The cell wall remains intact during the enzyme-active manufacturing process. After the leaf cell disruption, GBV content is reduced. These findings reveal that, during the enzyme-active process of oolong tea, nondisruption of the leaf cell walls results in impossibility of interaction of GBVs and beta-glycosidases. Indole, jasmine lactone, and trans-nerolidol are characteristic volatiles produced from the manufacturing process. Interestingly, the contents of the three volatiles is reduced after the leaf cell disruption, suggesting that mechanical damage via the cell disruption, which is similar to black tea manufacturing, does not induce accumulation of the three volatiles. In addition, 11 volatiles with flavor dilution factor 4 and above are identified as relatively potent odorants in the oolong tea. These results suggest that enzymatic hydrolysis of GBVs is not involved in the formation of volatiles of oolong tea, and some characteristic volatiles with potent odorants are produced from the manufacturing process)
Localisation: cell wall; subcellular localization analysis of GFP-tagged beta-primeverosidase in transgenic Nicotiana benthamiana plants, overview
Source tissue: leaf
pH optimum: 6 (assay at)
Temperature optimum: 37 °C (assay at)
Cloning: quantitative RT-PCR expression analysis of the enzyme is wild-type and transgenic plant leaves, recombinant expression of GFP-tagged enzyme in transgenic Nicotiana benthamiana plants via transfection method with Agrobacterium tumefaciens

Sato, Y.; Han, J.; Fukuda, H.; Mikami, S. Enhancing monoterpene alcohols in sweet potato shochu using the diglycoside-specific beta-primeverosidase (2018), J. Biosci. Bioeng., 125, 218-223 .
Organisms: Ipomoea batatas
Natural substrates and products: a 6-O-(beta-D-xylopyranosyl)-beta-D-glucopyranoside + H2O -> 6-O-(beta-D-xylopyranosyl)-beta-D-glucopyranose + an alcohol; the diglycoside-specific enzyme beta-primeverosidase catalyses the hydrolysis of primeveroside into primeverose (a disaccharide of Xylbeta1-6Glc) and volatile aglycons
Function: physiological function (effect of diglycoside-specific beta-primeverosidase on aroma formation during sweet potato shochu (hard liquor) manufacturing, overview. Exogenously added beta-glycosidase primarily cleaves between primeveroside (a disaccharide of Xylbeta1-6Glc) and its aromatic aglycon volatiles. beta-Glycosidase (beta-primeverosidase) is involved in monoterpene alcohol (MTA) production in sweet potato shochu. Various aroma compounds in sweet potato shochu released by beta-primeverosidase might be involved in host defences against pathogenic organisms)
Names used: diglycoside-specific beta-primeverosidase